An enzyme

## Reaction
- a 1,2-diacyl-sn-glycerol + H2O = a 2-acylglycerol + a fatty acid

## Substrates
- 1,2-diacyl-sn-glycerol; H2O

## Products
- 2-acylglycerol; fatty acid

This enzyme is sn-1-specific diacylglycerol lipase.
EC 3.1.1.116
Class: Hydrolases > Acting on ester bonds > Carboxylic-ester hydrolases
Systematic name: diacylglycerol sn-1-acylhydrolase
Also called: DAGLA (gene name); DAGLB (gene name)

## Comment
- The enzyme, present in animals, is specific for the sn-1 position. When acting on 1-acyl-2-arachidonoyl-sn-glycerol, the enzyme forms 2-arachidonoylglycerol, the most abundant endocannabinoid in the mammalian brain.

## Orthologs
- sn1-specific diacylglycerol lipase (DAGL, K13806): human DAGLB, DAGLA

## History
- EC 3.1.1.116 created 2021

## References
- Chau LY and Tai HH. Release of arachidonate from diglyceride in human platelets requires the sequential action of a diglyceride lipase and a monoglyceride lipase. Biochem Biophys Res Commun 100:1688-95 (1981) PMID:7295321
- Bisogno T et al. Cloning of the first sn1-DAG lipases points to the spatial and temporal regulation of endocannabinoid signaling in the brain. J Cell Biol 163:463-8 (2003) PMID:14610053
- Bisogno T. Assay of DAGLalpha/beta Activity. Methods Mol Biol 1412:149-56 (2016) PMID:27245901
